8-methylthiooctylhydroximate (cpd26639) in ModelSEED biochemistry

formula C9H18NOS2, charge -1, mass 221.0; SMILES CSCCCCCCCC([S-])=NO; InChIKey VQXIERGSFOQSNS-UHFFFAOYSA-M

Synonyms: (Z)-N-hydroxy-8-(methylsulfanyl)octimidothioate; (E)-N-hydroxy-8-(methylsulfanyl)octimidothioate; (E)-omega-(methylsulfanyl)octyl-thiohydroximate; (Z)-omega-(methylsulfanyl)octyl-thiohydroximate

MetaCyc CPDQT-414

Formed in:
- H2O + 8-methylthiooctylhydroximoyl-cysteinylglycine <=> H+ + L-Serylglycine + 8-methylthiooctylhydroximate (rxn21832)
- H2O + S-8-methylthiooctylhydroximoyl-L-cysteine => NH3 + Pyruvate + H+ + 8-methylthiooctylhydroximate (rxn27044, EC 4.4.1.-)
Consumed in:
- 8-methylthiooctylhydroximate + UDP-GLUCOSE => UDP + 7-methylthioheptyldesulfoglucosinolate (rxn27052, EC 2.4.1.195)
- UDP-glucose + 8-methylthiooctylhydroximate => UDP + 7-methylthioheptyldesulfoglucosinolate (rxn37542, EC 2.4.1.195)